Reaction: Pheophorbide a + H2O = CO2 + methanol + pyropheophorbide a
Mass and charge balanced.
Compounds:
- Pheophorbide a (MNXM1364549; seedM:cpd18004), C35H35N4O5, charge -1, SMILES CC=C1C(C)=C2/C=C3\N=C(C4=C(C(=O)OC)C(=O)C5=C4NC(=C5C)/C=C4\N=C(/C=C/1N2)C(C)=C4CC)[C@@H](CCC(=O)[O-])[C@@H]3C
- H2O (WATER; mnx:WATER), H2O, charge 0, SMILES [H]O[H]
- CO2 (MNXM13; chebi:16526), CO2, charge 0, SMILES O=C=O
- methanol (MNXM729799; chebi:17790), CH4O, charge 0, SMILES [H]OC([H])([H])[H]
- pyropheophorbide a (MNXM733061; chebi:58742), C33H33N4O3, charge -1, SMILES C=CC1=C(C)/C2=C/C3=N/C(=C4/CC(=O)C5=C4NC(=C5C)/C=C4\N=C(/C=C/1N2)C(C)=C4CC)[C@@H](CCC(=O)[O-])[C@@H]3C

The same reaction in each source database:
- ModelSEED: H2O + Pheophorbide a = CO2 + Methanol + Pyropheophorbide a

Names: pheophorbide-a hydrolase (decarboxylating); PPD; R08974; phedase; pheophorbidase; pheophorbide-a hydrolase
EC numbers: 3.1.1.82 (pheophorbidase)
Source identifiers: ModelSEED rxn13971
MetaNetX MNXR198763
